AMP biosynthesis via salvage pathway in Deinococcus radiodurans (strain ATCC 13939 / DSM 20539 / JCM 16871 / CCUG 27074 / LMG 4051 / NBRC 15346 / NCIMB 9279 / VKM B-1422 / R1)

Class: Purine metabolism

Sub-pathway: AMP from ADP
Step 1 of 1: Adenylate kinase, gene adk (DR_2117), UniProt Q9RSK7, EC 2.7.4.3
  AMP + ATP = 2 ADP [RHEA:12973]
  Location: Cytoplasm
  Function: Catalyzes the reversible transfer of the terminal phosphate group between ATP and AMP. Plays an important role in cellular energy homeostasis and in adenine nucleotide metabolism.
  Evidence for the pathway: by sequence model
